Equation: isopentenyl diphosphate + (2E,6E,10E)-geranylgeranyl diphosphate = (2E,6E,10E,14E)-geranylfarnesyl diphosphate + diphosphate
Left side:
- isopentenyl diphosphate [isopentenyl diphosphate(3−)]: CHEBI:128769; formula C5H9O7P2, charge -3; SMILES C=C(C)CCOP(=O)([O-])OP(=O)([O-])[O-]
- (2E,6E,10E)-geranylgeranyl diphosphate [2-trans,6-trans,10-trans-geranylgeranyl diphosphate(3−)]: CHEBI:58756; formula C20H33O7P2, charge -3; SMILES CC(C)=CCC/C(C)=C/CC/C(C)=C/CC/C(C)=C/COP(=O)([O-])OP(=O)([O-])[O-]
Right side:
- (2E,6E,10E,14E)-geranylfarnesyl diphosphate [all-trans-pentaprenyl diphosphate(3−)]: CHEBI:57907; formula C25H41O7P2, charge -3; SMILES CC(C)=CCC/C(C)=C/CC/C(C)=C/CC/C(C)=C/CC/C(C)=C/COP(=O)([O-])OP(=O)([O-])[O-]
- diphosphate [diphosphate(3−)]: CHEBI:33019; formula HO7P2, charge -3; SMILES O=P([O-])([O-])OP(=O)([O-])O
Reaction SMILES (left to right): C=C(C)CCOP(=O)([O-])OP(=O)([O-])[O-].CC(C)=CCC/C(C)=C/CC/C(C)=C/CC/C(C)=C/COP(=O)([O-])OP(=O)([O-])[O-]>>CC(C)=CCC/C(C)=C/CC/C(C)=C/CC/C(C)=C/CC/C(C)=C/COP(=O)([O-])OP(=O)([O-])[O-].O=P([O-])([O-])OP(=O)([O-])O
Status: approved, chemically balanced.

Enzymes curated in Swiss-Prot (22 proteins, 19 organisms):
- Aspergillus calidoustus: AcldOS (A0A0U5G0B1; physiological direction left-to-right; experimental; PMID:32725018)
- Aspergillus clavatus (strain ATCC 1007 / CBS 513.65 / DSM 816 / NCTC 3887 / NRRL 1 / QM 1276 / 107): oblA (A1C8C3; physiological direction left-to-right; experimental; PMID:23324037, PMID:28362483)
- Aspergillus fischeri (strain ATCC 1020 / DSM 3700 / CBS 544.65 / FGSC A1164 / JCM 1740 / NRRL 181 / WB 181) (Neosartorya fischeri): NfSS (A1DN30; physiological direction left-to-right; experimental; PMID:26332841)
- Aspergillus ustus: AuAS (P9WEP0; physiological direction left-to-right; experimental; PMID:33480256)
- Cochliobolus heterostrophus (strain C5 / ATCC 48332 / race O) (Southern corn leaf blight fungus) (Bipolaris maydis): tpcA (M2U578; physiological direction left-to-right; experimental; PMID:29185768); oblA (M2V8C1; physiological direction left-to-right; experimental; PMID:27116000)
- Colletotrichum orbiculare (strain 104-T / ATCC 96160 / CBS 514.97 / LARS 414 / MAFF 240422) (Cucumber anthracnose fungus) (Colletotrichum lagenarium): btcA (N4V6D4; physiological direction left-to-right; experimental)
- Emericella variicolor (Aspergillus stellatus): EvVS (A0A0P0ZD79; physiological direction left-to-right; experimental; PMID:26546087); EvAS (A0A169T193; physiological direction left-to-right; experimental; PMID:27038368); oblA (A0A1V1FVQ6; physiological direction left-to-right; experimental; PMID:27116000)
- Leucosceptrum canum (Hairy white-wand) (Clerodendron leucosceptrum): GFDPS (A0A0U3BRC5; physiological direction left-to-right; experimental; PMID:26941091)
- Methanosarcina mazei (strain ATCC BAA-159 / DSM 3647 / Goe1 / Go1 / JCM 11833 / OCM 88) (Methanosarcina frisia): MM_0789 (Q8PYS1; experimental; PMID:20097171)
- Natronomonas pharaonis (strain ATCC 35678 / DSM 2160 / CIP 103997 / JCM 8858 / NBRC 14720 / NCIMB 2260 / Gabara) (Halobacterium pharaonis): idsA3 (Q3IPL1; experimental; PMID:8137956)
- Neocamarosporium betae (Beet black rot fungus) (Pleospora betae): btcA (A0A2Z6FZ31; physiological direction left-to-right; experimental; PMID:29185768)
- Penicillium brasilianum: PbSS (A0A2Z6AQX7; physiological direction left-to-right; experimental; PMID:28671289)
- Talaromyces verruculosus (Penicillium verruculosum): PvPS (A0A2Z6AQX6; physiological direction left-to-right; experimental; PMID:28671289)
- Aeropyrum pernix: fgs (Q9UWR6)
- African swine fever virus (isolate Pig/Kenya/KEN-50/1950) (ASFV): Ken-086 (P0C9E2)
- African swine fever virus (isolate Tick/Malawi/Lil 20-1/1983) (ASFV): Mal-082 (Q8V9T7)
- African swine fever virus (isolate Tick/South Africa/Pretoriuskop Pr4/1996) (ASFV): Pret-086 (P0C9E0)
- African swine fever virus (isolate Warthog/Namibia/Wart80/1980) (ASFV): War-084 (P0C9E1)
- African swine fever virus (strain Badajoz 1971 Vero-adapted) (Ba71V) (ASFV): Ba71V-074 (Q65164)

Literature: PMID:20097171, PMID:10632701, PMID:26941091, PMID:15548566, PMID:8137956

Enzyme classification: EC 2.5.1.81, geranylfarnesyl diphosphate synthase
Gene Ontology function: GO:0044687 geranylfarnesyl diphosphate synthase activity
Cross-references: KEGG R07475; MetaCyc RXN-8813
Rhea entry RHEA:25694.
